thiocoraline biosynthetic gene cluster from Micromonospora sp. ML1 (MIBiG BGC0000445)

Organism: Micromonospora sp. ML1 (NCBI taxon 349725)
Biosynthetic class: NRPS, Type I (release by hydrolysis)
Locus: AM113472.1. Evidence linking the locus to the compound: Knock-out studies; Heterologous expression
Annotation: completeness complete, quality questionable.

Compounds
- thiocoraline: C48H56N10O12S6, 1156.2403 Da; SMILES CSCC1N(C)C(=O)C2CSSCC(N(C)C(=O)CNC(=O)C(CSC1=O)NC(=O)C1=NC3=CC=CC=C3C=C1O)C(=O)N(C)C(CSC)C(=O)SCC(NC(=O)C1=C(O)C=C3C=CC=CC3=N1)C(=O)NCC(=O)N2C; bioactivity: antibacterial, cytotoxic; database ids npatlas:NPA019774

Genes, in cluster order
- CAJ34355.1 (178 aa, + strand): putative transposase
- CAJ34356.1 (46 aa, - strand): hypothetical protein
- tioA (CAJ34357.1; 205 aa, + strand): OmpR family regulator
- tioB (CAJ34358.1; 223 aa, - strand): putative regulator. predicted role: biosynthetic; domains LmbU
- tioC (CAJ34359.1; 274 aa, - strand): ABC transporter (permease subunit). predicted role: transport
- tioD (CAJ34360.1; 328 aa, - strand): ABC transporter (ATPase subunit). predicted role: transport
- tioE (CAJ34361.1; 236 aa, + strand): MerR family regulator. predicted role: regulatory
- tioF (CAJ34362.1; 242 aa, - strand): Tryptophan 2,3-dioxygenase
- tioG (CAJ34363.1; 421 aa, - strand): kynurenine aminotransferase. predicted role: biosynthetic, additional; domain order Aminotran_1_2
- tioH (CAJ34364.1; 264 aa, - strand): NAD or NADP oxidoreductase. predicted role: biosynthetic, additional; domain order PKS_KR
- tioI (CAJ34365.1; 404 aa, + strand): quinaldate 3-hydroxylase. predicted role: biosynthetic, additional; domains p450
- tioJ (CAJ34366.1; 523 aa, - strand): putative 3-hydroxy-quinaldate-AMP-Ligase. predicted role: biosynthetic, additional; domain order AMP-binding
- tioK (CAJ34367.1; 596 aa, + strand): NRPS protein. predicted role: biosynthetic; domain order AMP-binding - PCP
- tioL (CAJ34368.1; 424 aa, - strand): hypothetical protein
- tioM (CAJ34369.1; 450 aa, - strand): V-chloroperoxidase
- tioN (CAJ34370.1; 768 aa, - strand): NRPS protein. predicted role: biosynthetic, additional; domain order AMP-binding
- tioO (CAJ34371.1; 94 aa, - strand): putative 3-hydroxy-quinaldate Carrier Protein. predicted role: biosynthetic, additional; domain order ACP
- tioP (CAJ34372.1; 259 aa, + strand): thioesterase. predicted role: biosynthetic, additional; domain order Thioesterase
- tioQ (CAJ34373.1; 245 aa, - strand): thioesterase. predicted role: biosynthetic, additional; domain order Thioesterase
- tioR (CAJ34374.1; 2594 aa, + strand): NRPS protein. role: scaffold biosynthesis (shown by knock-out); domain order Condensation_Starter - AMP-binding - PCP - Epimerization - TIGR01720 - Cglyc - AMP-binding - PCP
- tioS (CAJ34375.1; 3140 aa, + strand): NRPS. predicted role: biosynthetic; domain order Condensation_LCL - AMP-binding - nMT - PCP - Condensation_LCL - AMP-binding - nMT - PCP - Thioesterase
- tioT (CAJ34376.1; 71 aa, + strand): MbtH homologue. predicted role: biosynthetic, additional
- tioU (CAJ34377.1; 874 aa, + strand): DNA excisionase. predicted role: transport
- tioV (CAJ34378.1; 178 aa, + strand): OmpR family regulator
- tioW (CAJ34379.1; 287 aa, - strand): putative regulator. predicted role: biosynthetic, additional; domains PIG-L
- tioX (CAJ34380.1; 134 aa, - strand): hypothetical protein
- tioY (CAJ34381.1; 1804 aa, + strand): NRPS protein. predicted role: biosynthetic; domain order AMP-binding - PCP - Condensation_LCL - AMP-binding - PCP
- tioZ (CAJ34382.1; 1345 aa, + strand): NRPS protein. predicted role: biosynthetic; domain order Condensation_LCL - AMP-binding - PCP - Thioesterase
- CAJ34383.1 (519 aa, - strand): putative permease for glucides. predicted role: transport
- CAJ34384.1 (613 aa, - strand): putative permease for glucides. predicted role: transport
- CAJ34385.1 (191 aa, + strand): putative MarR family regulator. predicted role: regulatory
- CAJ34386.1 (224 aa, - strand): putative anti-sigma factor
- CAJ34387.1 (89 aa, - strand): hypothetical protein
- CAJ34388.1 (168 aa, - strand): putative anti-sigma factor
- CAJ34389.1 (229 aa, + strand): putative response regulator. predicted role: regulatory
- CAJ34390.1 (427 aa, + strand): putative histidine kinase. predicted role: regulatory
- CAJ34391.1 (178 aa, + strand): hypothetical protein
- CAJ34392.1 (575 aa, + strand): putative chaperone

Assembly line
Module 1 on tioR (NRPS type1): condensation - adenylation selecting cysteine [Sequence-based prediction] - epimerase
Module 2 on tioR (NRPS type1): condensation - adenylation selecting glycine [Sequence-based prediction]
Module 3 on tioS (NRPS type1): condensation - adenylation selecting cysteine [Sequence-based prediction] - methyltransferase
Module 4 on tioS (NRPS type1): condensation - adenylation selecting cysteine [Sequence-based prediction] - methyltransferase

References: PMID 16408310